Organism: Streptomyces coelicolor A3(2)
Source: Abasy Atlas

Activated targets (1):
- SCO3926, regulator: strong evidence

Regulon: SCO3925 regulon
